A human disease entry

[Genes]
- MUT (methylmalonyl-CoA mutase)
- PCCA (propionyl-CoA carboxylase subunit alpha)
- PCCB (propionyl-CoA carboxylase subunit beta)
- IVD (isovaleryl-CoA dehydrogenase)
- ACADM (acyl-CoA dehydrogenase medium chain)
- ETFDH (electron transfer flavoprotein dehydrogenase)
- ETFA (electron transfer flavoprotein subunit alpha)
- ETFB (electron transfer flavoprotein subunit beta)
- CPT2 (carnitine palmitoyltransferase 2)
- SLC25A20 (solute carrier family 25 member 20)
- SLC7A7 (solute carrier family 7 member 7)
- ALDH18A1 (aldehyde dehydrogenase 18 family member A1)
- PC (pyruvate carboxylase)
- OAT (ornithine aminotransferase)
- CA5A (carbonic anhydrase 5A)
- GLUD1 (glutamate dehydrogenase 1)
- TMEM70 (transmembrane protein 70)
- GLUL (glutamate-ammonia ligase)

[Pathways]
- Valine, leucine and isoleucine degradation (hsa00280)
- Carbon metabolism (hsa01200)
- Glyoxylate and dicarboxylate metabolism (hsa00630)
- Biosynthesis of amino acids (hsa01230)

This disease is Secondary hyperammonemia.
KEGG disease H01400
Category: Congenital disorder of metabolism

Hyperammonemia is a metabolic condition characterized by elevated levels of ammonia in the blood, and may result in irreversible brain damage if not treated early and thoroughly. Hyperammonemia can be classified into primary or secondary hyperammonemias depending on the underlying pathophysiology. Detoxification of ammonia is mainly accomplished by the urea cycle in periportal hepatocytes. The function of the urea cycle may be affected in a secondary way in a number of different situations. For example, intermediary metabolites that accumulate due to enzymatic defects in other pathways, may inhibit the urea cycle. The most relevant group of disorders in this respect is that of organic acidemias. The urea cycle function may be impaired by substrate deficiencies assumed cause in various disorders including lysinuric protein intolerance, pyrroline-5-carboxylate synthetase deficiency, and fatty acid oxidation defects. In addition to the urea cycle, mammals require the function of glutamine synthetase to completely detoxify ammonia.

[Subgroups]
- Methylmalonic aciduria
- Propionic aciduria
- Isovaleric aciduria
- Fatty acid oxidation and carnitine cycle defects
- Glutaric acidemia
- Lysinuric protein intolerance
- Pyruvate carboxylase deficiency
- Ornithinaemia
- Hyperinsulinism-hyperammonemia syndrome
- Glutamine synthetase deficiency

[Classification]
- Human diseases > Congenital disorders of metabolism > Congenital disorders of amino acid metabolism
- Human diseases in ICD-11 classification > 05 Endocrine, nutritional or metabolic diseases > Metabolic disorders > Inborn errors of metabolism > 5C50  Inborn errors of amino acid or other organic acid metabolism

[Cross-references]
- ICD-11: 5C50.A
- ICD-10: E72.2
- MeSH: D022124
- OMIM: 251000 606054 243500 201450 231680 608836 212138 222700 219150 266150 258870 615751 606762 614052 610015

[References]
- Haberle J. Clinical and biochemical aspects of primary and secondary hyperammonemic disorders. Arch Biochem Biophys 536:101-8 (2013) doi:10.1016/j.abb.2013.04.009
- Al Sibae MR and McGuire BM. Current trends in the treatment of hepatic encephalopathy. Ther Clin Risk Manag 5:617-26 (2009) PMID:19707277 [drug]
- Matoori S and Leroux JC. Recent advances in the treatment of hyperammonemia. Adv Drug Deliv Rev 90:55-68 (2015) PMID:25895618 [drug]
- SCHROEDER HA. AN AMMONIA DETOXICANT, ARGININE GLUTAMATE. JAMA 187:359-60 (1964) PMID:14085036 [drug]
